2',3'-Cyclic AMP (cpd01570) in ModelSEED biochemistry

formula C10H11N5O6P, charge -1, mass 328.0; SMILES Nc1ncnc2c1ncn2[C@@H]1O[C@H](CO)[C@H]2OP(=O)([O-])O[C@H]21; InChIKey KMYWVDDIPVNLME-KQYNXXCUSA-M

Synonyms: (2R,3aR,4R,6R,6aR)-4-(6-amino-9H-purin-9-yl)-6-(hydroxymethyl)tetrahydrofuro[3,4-d][1,3,2]dioxaphosphol-2-ol 2-oxide; (3aR,4R,6R,6aR)-4-(6-amino-9H-purin-9-yl)-6-(hydroxymethyl)tetrahydrofuro[3,4-d][1,3,2]dioxaphosphol-2-ol 2-oxide; 2',3'-cyclophospho-AMP; adenosine 2',3'-(hydrogen phosphate); adenosine 2',3'-cyclic monophosphate; adenosine 2',3'-phosphate; adenosine 2'3'-cyclic monophosphate; adenosine cyclic 2',3'-(hydrogen phosphate)

KEGG C02353; MetaCyc CPD-3707; ChEBI 60879; BiGG 23camp

Formed in:
- 2',3'-Cyclic AMP [inside] <=> 2',3'-Cyclic AMP [outside] (rxn07925)
- H+ [outside] + 2',3'-Cyclic AMP [outside] <=> H+ [inside] + 2',3'-Cyclic AMP [inside] (rxn11400)
Consumed in:
- H2O + 2',3'-Cyclic AMP => H+ + 3'-AMP (rxn02521, EC 3.1.4.16)
- H2O + 2',3'-Cyclic AMP => H+ + AMP 2'-phosphate (rxn13185, EC 3.1.4.37)